# Csac_2497 - Thermoanaerobacterales

Organism: Thermoanaerobacterales
Source: RegPrecise 3
Regulator type: Transcription factor
Genomes: Caldicellulosiruptor saccharolyticus DSM 8903 (3 genes); Anaerocellum thermophilum DSM 6725 (3 genes)
Most common sites: AATTAAAACTGTATATACTGTATATATACAGTATGCAAA, TGTATATACTGTATATATACAGTATGCAAAAGGGGAAAG, TGTATATACTGTATATATACAGTATGCAAAAGGAGAAAG

Regulated gene orthologs, most conserved first:
- Csac_2497 (Transcriptional regulator, GntR family): 2 of 2 genomes (Csac_2497, Athe_0118)
- BH0652 (ABC-type multidrug transport system, ATPase component): 2 of 2 genomes (Csac_2498, Athe_0117)
- BH0653 (ABC-type multidrug transport system, permease component): 2 of 2 genomes (Csac_2499, Athe_0116)

Biological process: Multidrug resistance; Multidrug efflux
Regulator family: GntR/Others
